Reaction: H2O + D-Glucose 1-phosphate <-> Phosphate + alpha-D-Glucose (SABIO-RK)
Pathways: Glycolysis/Gluconeogenesis; Microbial metabolism in diverse environments
KEGG Reaction: R00947